Phosphatidylethanolamine metabolism

Organism: Theileria annulata Ankara
Source: Library of Apicomplexan Metabolic Pathways (LAMP)

Enzymes:
- Glycerol-3-phosphate O-acyltransferase; EC Number: 2.3.1.15; Gene id: TA19480
- Diacylglycerol O-acyltransferase; EC Number: 2.3.1.20; Gene id: TA19620
- 1-Acylglycerol-3-phosphate O-acyltransferase; EC Number: 2.3.1.51; Gene id: TA14465
- Diacylglycerol kinase; EC Number: 2.7.1.107; Gene id: TA13375
- Ethanolamine kinase; EC Number: 2.7.1.82; Gene id: TA06525
- Ethanolamine-phosphate cytidylyltransferase; EC Number: 2.7.7.14; Gene id: TA07160
- Phosphatidate cytidylyltransferase; EC Number: 2.7.7.41; Gene id: TA17300
- Cardiolipin synthetase; EC Number: 2.7.8.-; Gene id: TA07875
- Ethanolaminephosphotransferase; EC Number: 2.7.8.1; Gene id: TA09530
- CDP-diacylglycerol-glycerol-3-phosphate 3-phosphatidyltransferase; EC Number: 2.7.8.5; Gene id: TA16500
- Phospholipase A2; EC Number: 3.1.1.4; Gene id: TA11025
- Phospholipase A2; EC Number: 3.1.1.4; Gene id: TA17010
- Phospholipase A2; EC Number: 3.1.1.4; Gene id: TA18220
- Lysohospholipase; EC Number: 3.1.1.5; Gene id: TA02875
- Lysohospholipase; EC Number: 3.1.1.5; Gene id: TA03315
- Lysohospholipase; EC Number: 3.1.1.5; Gene id: TA09615
- Lysohospholipase; EC Number: 3.1.1.5; Gene id: TA17285
- Lysohospholipase; EC Number: 3.1.1.5; Gene id: TA18005
- Phosphatidylglycerophosphatase; EC Number: 3.1.3.27; Gene id: Missing in annotation
- Phospholipase C; EC Number: 3.1.4.3; Gene id: TA06965
- Glycerophosphodiester phosphodiesterase; EC Number: 3.1.4.46; Gene id: TA02915
- Phosphatidylserine decarboxylase; EC Number: 4.1.1.65; Gene id: TA09760
- Long-chain-fatty-acid-CoA-ligase; EC Number: 6.2.1.3; Gene id: TA15995
- Long-chain-fatty-acid-CoA-ligase; EC Number: 6.2.1.3; Gene id: TA18970
- Long-chain-fatty-acid-CoA-ligase; EC Number: 6.2.1.3; Gene id: TA20445
- Acyl-CoA binding protein; EC Number: none; Gene id: TA19910
- MSF-1; EC Number: none; Gene id: Missing in annotation

Phospholipids are crucial components of the cell membrane bilayers. Most of these phospholipids are composed of a diglyceride (diacylglycerol) moiety, a phosphate group and a simple organic molecule such as choline, serine or ethanolamine. The anionic phosphate group and polar groups such as choline forms the hydrophilic head and the fatty acid chains in diacylglycerol forms the hydrophobic tails in the membrane bilayer. Phosphatidic acids with ethanolamine and serine attached are referred to as phosphatidylethanolamine (cephalin) and phosphatidylserine respectively. Phosphatidylethanolamine is found in all living cells and it is the principal phospholipid in bacteria.
The apicomplexan parasites, Plasmodium falciparum and Toxoplasma gondii can de novo synthesise phospholipids such as phosphatidylcholine, phosphatidylethanolamine and phosphatidylserine from choline, ethanolamine and serine respectively [1, 2]. The analysis of Piroplasma genomes showed that they can also de novo synthesise phosphatidylethanolamine from ethanolamine. The phosphatidylserine synthase enzyme of both type 1 (P. falciparum) and type 2 (T. gondii) is absent in these genomes suggesting the absence of the de novo biosynthesis of phosphatidylserine. The phosphatidylserine decarboxylase enzyme catalysing the conversion of phosphatidylserine to phosphatidylethanolamine is present in the gene models of Theileria species, although it is missing in the genome of Babesia bovis. The enzymes which belong to the catabolism branch of phosphatidylethanolamine metabolism and cardiolipin biosynthesis present in other apicomplexans are also present in Piroplasma. The phosphatidylethanolamine N-methyltransferase enzyme (2.1.1.17, produces monomethyl-phosphatidylethanolamine) present in T. gondii is absent in other apicomplexans including Piroplasma species.

Sources and fates of metabolites:
- substrate Ethanolamine, from Host
- substrate Fatty acid, from Host
- product Cardiolipin, used in Inner mitochondrial membrane
- substrate Glycerol-3P, from Glycolysis, Phosphatidylcholine metabolism
- product Triacylglycerol, used in Recycling of phospholipids, Storage in lipid bodies
- substrate Phosphatidylserine, from Host
